bisabolene derivatives biosynthetic gene cluster (FunBGCs FBGC00538)

Organism: Antrodia cinnamomea S27
Core enzymes: TC (UbiA)

Genes, in cluster order
- tps2B (Antrod__000395; Antrod_:cds.g395.t1): 2OG-Fe(II)-dependent dioxygenase Tps2B
- tps2C (Antrod__000397; Antrod_:cds.g397.t1): cytochrome P450 monooxygenase Tps2C
- tps2D (Antrod__000398; Antrod_:cds.g398.t1): cytochrome P450 monooxygenase Tps2D
- tps2E (Antrod__000399; Antrod_:cds.g399.t1): cytochrome P450 monooxygenase Tps2E
- tps2A: UbiA-like terpene synthase Tps2A
- tps2F (Antrod__000400; Antrod_:cds.g400.t1): hypothetical protein Tps2F
- tps2G (Antrod__000401; Antrod_:cds.g401.t1): cytochrome P450 monooxygenase Tps2G

References: PMID 36633275, doi:10.1098/rstb.2022.0033